Organism: Homo sapiens
Category: Drug Action

## Compounds and other labels in the diagram
Bicalutamide

Pathway: Bicalutamide Drug Metabolism Action Pathway (PW145217)